Curated chemical-gene interactions, Comparative Toxicogenomics Database
Organism: Ovis aries

Effects on cell and tissue processes:
- [the compound results in decreased methanogenesis] which results in decreased abundance of Methane, in Stomach, Ruminant (PMID 24731636)

Compound: ethyl-3-nitrooxy propionate (MeSH C000603070)
